Relations of Homo sapiens TOMM20 in Comparative Toxicogenomics Database, through Pathway Commons
Pathway Commons computed the links between genes from records about chemicals. Many just mean that two genes share a chemical or a treatment in the cited papers.

TOMM20 has its expression controlled by ATG5 [PMID 29938581]; EVA1A [PMID 36078115]; HFE [PMID 32540480].
TOMM20 has its state changed by CYP1A1 [PMID 15720144, 35940284]; CYP1B1 [PMID 15720144, 15958554, 35940284].
TOMM20 is affected by (-)-epigallocatechin 3-gallate [PMID 22079256]; 2,3,7,8-tetrachlorodibenzodioxine [PMID 20106945, 21632981]; 3-methyladenine [PMID 31226464]; 4,4'-sulfonyldiphenol [PMID 31601247, 34186270]; Aflatoxin B2 alpha [PMID 30157460]; Di-n-octyl phthalate [PMID 34822940]; FR900359 [PMID 37730182]; N-methyl-4-phenylpyridinium [PMID 36078115]; aflatoxin B1 [PMID 30157460]; all-trans-retinoic acid [PMID 33167477]; aristolochic acid A [PMID 33212167]; atrazine [PMID 22378314]; benzo[a]pyrene [PMID 30157460]; benzo[a]pyrene diol epoxide I [PMID 35940284]; benzo[e]pyrene [PMID 30157460]; bis(2-chloroethyl) sulfide [PMID 12884408]; bis(2-ethylhexyl) phthalate [PMID 34822940]; bisphenol A [PMID 22576693, 30903817]; cadmium atom [PMID 35301059]; caffeine [PMID 35688186]; carbamazepine [PMID 25979313]; chloropicrin [PMID 26352163]; copper(II) sulfate [PMID 19549813, 21595052]; cyclosporin A [PMID 19770486, 25562108, 36078115]; deguelin [PMID 33512557].
TOMM20 is affected by deoxynivalenol [PMID 33890134]; doxorubicin [PMID 29803840, 31226464]; fulvestrant [PMID 31601247]; hydralazine [PMID 17183730]; lactacystin [PMID 11161710]; methapyrilene [PMID 30157460]; methyl methanesulfonate [PMID 23649840]; oleanolic acid [PMID 35690101]; paracetamol [PMID 25704631]; paraquat [PMID 32540480, 34811946, 35182771]; pepstatin A [PMID 31226464]; picoxystrobin [PMID 33512557]; potassium chromate [PMID 22079256]; pyrroloquinoline quinone [PMID 31226464]; rotenone [PMID 33512557]; uranium atom [PMID 15672453]; valproic acid [PMID 17183730, 17292431, 17963808, 23179753, 25979313].
TOMM20 is in a complex with MTNR1B.